A lipid-related gene of Mus musculus (LIPID MAPS Proteome Database).

GO function: phosphatidylinositol-3,4-bisphosphate 4-phosphatase activity (TAS)
GO process: phosphatidylinositol-3-phosphate biosynthetic process (TAS); polyphosphate catabolic process (TAS)
Domains: C2 domain

Name of this entry: Inpp4a, inositol polyphosphate-4-phosphatase, type I (Mus musculus).